Organism: Aliivibrio fischeri (strain MJ11) (Vibrio fischeri)

Sub-pathway: protoheme from protoporphyrin-IX
Step 1 of 1: Ferrochelatase, gene hemH (VFMJ11_0831), UniProt B5FBZ6, EC 4.98.1.1
  heme b + 2 H(+) = protoporphyrin IX + Fe(2+) [RHEA:22584]
  Location: Cytoplasm
  Function: Catalyzes the ferrous insertion into protoporphyrin IX.
  Evidence for the pathway: by sequence model

Pathway: protoheme biosynthesis (porphyrin-containing compound metabolism) in Aliivibrio fischeri (strain MJ11) (Vibrio fischeri).
